Reaction: 3'-Phosphoadenylyl sulfate + Heparan sulfate <-> Adenosine 3',5'-bisphosphate + N-Sulfoheparan sulfate (SABIO-RK)
MetaNetX Reaction: MNXR132035

Rattus norvegicus: [heparan sulfate]-glucosamine N-sulfotransferase (EC 2.8.2.8), Ndst1 (Q02353). Source: Purification of rat liver N-heparan-sulfate sulfotransferase (PMID 3422231).
  - Heparan sulfate + 3'-Phosphoadenylyl sulfate => N-Sulfoheparan sulfate + Adenosine 3',5'-bisphosphate; tissue liver; cofactor Mg2+; pH 7.2, 37 °C; concentration(Mg2+) 0.02 M, specific enz. activity 3.25e-05 mol s^-1 g^-1, concentration(unknown compound) 0.0004 to 0.002 mg/ml, Km(3'-Phosphoadenylyl sulfate) 5e-06 M, concentration(3'-Phosphoadenylyl sulfate) 0 to 5e-05 M, concentration(Heparan sulfate) 1 mg/ml